Synthetic Pathway Used to Prepare Precursor 8 of the Phosphinic Inhibitor RXPA380
PMC9535653
